Relations of Homo sapiens ENPP2 in KEGG, through Pathway Commons
These relations were computed from reaction records, so a cited paper may support only one of the underlying steps.

ENPP2 catalyses a step that precedes the step catalysed by CHKA [PMID 12176993, 17007874]; PISD; PTDSS2 [PMID 12176993, 19014349].